A drug group

Class:
  Neuropsychiatric agent
  DG01472  Dopamine agonist
  DG01468  Dopamine D2-receptor agonist
  DG01967  Antiparkinson agent
  Metabolizing enzyme substrate
  DG01892  CYP1A2 substrate

Name of this drug group: Ropinirole
KEGG drug group DG00862

Members:
  D08489  Ropinirole (USAN/INN)
  D00784  Ropinirole hydrochloride (JAN/USP)  <JP/US>

Comment:
  ATC code: N04BC04
